Organism: Homo sapiens

Complexes listed under this subunit:
1. [this subunit] x2 [PDB; PDB:3fd6, PDB:3fd5]

Subunit: SEPHS1